Organism: Homo sapiens
EC: 2.1.1.33, 2.1.1.-
Location: Nucleus
General function: Involved in tRNA (guanine-N7-)-methyltransferase activity
Specific function: Catalyzes the formation of N(7)-methylguanine at position 46 (m7G46) in tRNA.
Domains: Methyltransf_4 (PF02390)

## Reactions
S-Adenosylmethionine + guanine(46) in tRNA = S-Adenosylhomocysteine + N(7)-methylguanine(46) in tRNA (experimental data)

## Associated metabolites
S-Adenosylmethionine; S-Adenosylhomocysteine

## Pathways
N(7)-methylguanine-tRNA biosynthesis

## Gene Ontology
Cellular component: cytoplasm; nucleus
Function: trna (guanine-n7-)-methyltransferase activity; trna (guanine) methyltransferase activity; trna methyltransferase activity; rna methyltransferase activity; methyltransferase activity; transferase activity, transferring one-carbon groups; transferase activity; catalytic activity
Molecular function: tRNA binding; tRNA (guanine-N7-)-methyltransferase activity
Process: trna modification; trna processing; trna metabolic process; ncrna metabolic process; rna metabolic process; cellular macromolecule metabolic process; macromolecule metabolic process; metabolic process

## References
PMID 14702039, PMID 15489334, PMID 19413330, PMID 10329009, PMID 12403464, PMID 15861136

Protein: tRNA (guanine-N(7)-)-methyltransferase (gene METTL1, UniProt Q9UBP6, HMDBP09047, locus 12q13); also called Methyltransferase-like protein 1, tRNA(m7G46)-methyltransferase, tRNA (guanine(46)-N(7))-methyltransferase